A mathematical model


Rules and equations
- d(c0)/dt = c1 * b + o0 * r0 - c0 * (4 * a + d0)
- d(c1)/dt = c0 * 4 * a + c2 * 2 * b + o1 * r1 - c1 * (b + 3 * a + d1)
- d(c2)/dt = c1 * 3 * a + c3 * 3 * b + o2 * r2 - c2 * (2 * b + 2 * a + d2)
- d(c3)/dt = c2 * 2 * a + c4 * 4 * b + o3 * r3 - c3 * (3 * b + a + d3)
- d(c4)/dt = c3 * a + o4 * r4 - c4 * (4 * b + d4)
- d(o0)/dt = o1 * 4 * b / f + c0 * d0 - o0 * (4 * a * f + r0)
- d(o1)/dt = o0 * 4 * a * f + o2 * 2 * b / f + c1 * d1 - o1 * (b / f + 3 * a * f + r1)
- d(o2)/dt = o1 * 3 * a * f + o3 * 3 * b / f + c2 * d2 - o2 * (2 * b / f + 2 * a * f + r2)
- d(o3)/dt = o2 * 2 * a * f + o4 * 4 * b / f + c3 * d3 - o3 * (3 * b / f + a * f + r3)
- d(o4)/dt = o3 * a * f + c4 * d4 - o4 * (4 * b / f + r4)
- R = 8.14
- Fara = 96.485
- Temp = 310
- v = vhold + heav(t - ton) * heav(toff - t) * (vtest - vhold)
- Ek = R * Temp / F * ln(ko / ki)
- a = a_0 * exp(v * za * Fara / (R * Temp))
- b = b_0 * exp(v * zb * Fara / (R * Temp))
- d0 = d0_0 * exp(v * zd * Fara / (R * Temp))
- d1 = d1_0 * exp(v * zd * Fara / (R * Temp))
- d2 = d2_0 * exp(v * zd * Fara / (R * Temp))
- d3 = d3_0 * exp(v * zd * Fara / (R * Temp))
- d4 = d4_0 * exp(v * zd * Fara / (R * Temp))
- r0 = r0_0 * exp(v * zr * Fara / (R * Temp))
- r1 = r1_0 * exp(v * zr * Fara / (R * Temp))
- r2 = r2_0 * exp(v * zr * Fara / (R * Temp))
- r3 = r3_0 * exp(v * zr * Fara / (R * Temp))
- r4 = r4_0 * exp(v * zr * Fara / (R * Temp))
- f = 17^0.5
- ik = Gkbar * (o0 + o1 + o2 + o3 + o4) / (c0 + c1 + c2 + c3 + c4 + o0 + o1 + o2 + o3 + o4) * (v - Ek) / scale

Functions
- max(x, y) = {x if x > y; otherwise y}
- min(x, y) = {x if x < y; otherwise y}
- heav(x) = {0 if x < 0; 0.5 if x = 0; 1 if x > 0}

Parameters
c0 = 1; c1 = 0; c2 = 0; c3 = 0; c4 = 0; o0 = 0; o1 = 0; o2 = 0; o3 = 0; o4 = 0; a_0 = 0.257; b_0 = 7.129
d0_0 = 3.84e-06; d1_0 = 6.53e-05; d2_0 = 0.00111; d3_0 = 0.00699; d4_0 = 0.044; r0_0 = 1.923; r1_0 = 1.923; r2_0 = 1.923; r3_0 = 0.712; r4_0 = 0.294; ko = 140; ki = 140
vhold = 0; vtest = 220; za = 0.275; zb = -0.275; zd = 0.262; zr = -0.138; D = 17; scale = 5; GKbar = 0.2; ton = 5; toff = 35

This is IKCa_HCA.ode (SBML model, repository matthiaskoenig/sbmlutils).



XPP model
This model was converted from XPP ode format to SBML using sbmlutils-0.1.5a6.
# Allosteric model for large-conductance calcium-activated potassium channel # Horrigan, Cui, Aldrich, J Gen Physiol 1999;114:277-304. # Scheme IX
# Constant: R=8.14 Fara=96.485 Temp=310
# Initial values ini c0=1, c1=0, c2=0, c3=0, c4=0, o0=0, o1=0, o2=0, o3=0, o4=0
# Values of the model parameters par a_0=.257, b_0=7.129, d0_0=.00384e-3, d1_0=.0653e-3, d2_0=1.11e-3, d3_0=6.99e-3, d4_0=44.0e-3 par r0_0=1.923, r1_0=1.923, r2_0=1.923, r3_0=.712, r4_0=.294 par ko=140 par ki=140 par vhold=0, vtest=220 par za=.275, zb=-.275 , zd=.262, zr=-.138, D=17 par scale=5 par GKbar=0.200 par ton=5, toff=35 v=vhold+heav(t-ton)*heav(toff-t)*(vtest-vhold)
# Expressions: Ek=((R*Temp)/F)*ln(ko/ki) a=a_0*exp((v)*(za*Fara/(R*Temp))) b=b_0*exp((v)*(zb*Fara/(R*Temp))) d0=d0_0*exp((v)*(zd*Fara/(R*Temp))) d1=d1_0*exp((v)*(zd*Fara/(R*Temp))) d2=d2_0*exp((v)*(zd*Fara/(R*Temp))) d3=d3_0*exp((v)*(zd*Fara/(R*Temp))) d4=d4_0*exp((v)*(zd*Fara/(R*Temp))) r0=r0_0*exp((v)*(zr*Fara/(R*Temp))) r1=r1_0*exp((v)*(zr*Fara/(R*Temp))) r2=r2_0*exp((v)*(zr*Fara/(R*Temp))) r3=r3_0*exp((v)*(zr*Fara/(R*Temp))) r4=r4_0*exp((v)*(zr*Fara/(R*Temp))) f=17^0.5
# Gating functions c0'=c1*b+o0*r0-c0*(4*a+d0) c1'=c0*4*a+c2*2*b+o1*r1-c1*(b+3*a+d1) c2'=c1*3*a+c3*3*b+o2*r2-c2*(2*b+2*a+d2) c3'=c2*2*a+c4*4*b+o3*r3-c3*(3*b+a+d3) c4'=c3*a+o4*r4-c4*(4*b+d4) o0'=o1*4*b/f+c0*d0-o0*(4*a*f+r0) o1'=o0*4*a*f+o2*2*b/f+c1*d1-o1*(b/f+3*a*f+r1) o2'=o1*3*a*f+o3*3*b/f+c2*d2-o2*(2*b/f+2*a*f+r2) o3'=o2*2*a*f+o4*4*b/f+c3*d3-o3*(3*b/f+a*f+r3) o4'=o3*a*f+c4*d4-o4*(4*b/f+r4)
aux ik=Gkbar*(o0+o1+o2+o3+o4)/(c0+c1+c2+c3+c4+o0+o1+o2+o3+o4)*(v-Ek)/scale
@ meth=Euler, dt=.01, total=50 @ yp=ik, yhi=15, ylo=-3, xlo=0, xhi=50, bound=100
done
This file has been produced by sbmlutils.
Copyright © 2017 Matthias Koenig
Redistribution and use of any part of this model, with or without modification, are permitted provided that the following conditions are met:
Redistributions of this SBML file must retain the above copyright notice, this list of conditions and the following disclaimer.
Redistributions in a different form must reproduce the above copyright notice, this list of conditions and the following disclaimer in the documentation and/or other materials provided with the distribution.